# Crtap-P3h1-Ppib complex
Organism: Mus musculus
Source: CORUM 5.0

Subunits:
1. Crtap
2. P3h1
3. Ppib